MNXR150955: beta-amyrin 28-monooxygenase

Reaction: oleanolate + [Oxidized NADPH---hemoprotein reductase] + H2O = [Reduced NADPH---hemoprotein reductase] + O2 + oleanolic aldehyde
Not balanced or not checked.
Compounds:
- oleanolate (MNXM20060; chebi:82828), C30H47O3, charge -1, SMILES CC1(C)CC[C@]2(C(=O)[O-])CC[C@]3(C)C(=CC[C@@H]4[C@@]5(C)CC[C@H](O)C(C)(C)[C@@H]5CC[C@]43C)[C@@H]2C1
- [Oxidized NADPH---hemoprotein reductase] (MNXM729103; keggC:C03161)
- H2O (WATER; mnx:WATER), H2O, charge 0, SMILES [H]O[H]
- [Reduced NADPH---hemoprotein reductase] (MNXM728239; keggC:C03024)
- O2 (MNXM735438; chebi:15379), O2, charge 0, SMILES O=O
- oleanolic aldehyde (MNXM741754; chebi:82827), C30H48O2, charge 0, SMILES CC1(C)CC[C@]2(C=O)CC[C@]3(C)C(=CC[C@@H]4[C@@]5(C)CC[C@H](O)C(C)(C)[C@@H]5CC[C@]43C)[C@@H]2C1
EC numbers: 1.14.14.126 (beta-amyrin 28-monooxygenase)

The same reaction in each source database:
- KEGG R10923: Oleanolic aldehyde + Oxygen + [Reduced NADPH---hemoprotein reductase] <=> Oleanolic acid + [Oxidized NADPH---hemoprotein reductase] + H2O
